Organism: Saccharomyces cerevisiae S288C
EC: 6.4.1.2; 6.3.4.14
Copies in the complex: 4

Reactions catalysed:
Acetyl-CoA + Adenosine triphosphate + Hydrogen carbonate <=> Adenosine diphosphate + Pyrophosphate + Malonyl-CoA

Function:
Carries out three functions: biotin carboxyl carrier protein, biotin carboxylase and carboxyltransferase. Involved in the synthesis of very-long-chain fatty acid synthesis which is required to maintain a functional nuclear envelope. Required for acylation and vacuolar membrane association of VAC8 which is necessary to maintain a normal morphology of the vacuole.

Enzyme or complex: Pyruvate carboxylase, mitochondrial (Acetyl-CoA carboxylase, ACC1, UniProt Q00955)